2-Oxo-7-methylthioheptanoic acid (cpd17410) in ModelSEED biochemistry

formula C8H13O3S, charge -1; SMILES CSCCCCCC(=O)C(=O)[O-]; InChIKey TWAIOPPFLZEXCO-UHFFFAOYSA-M

Synonyms: 2-oxo-7-methylthioheptanoate; 7-(Methylthio)-2-oxo-heptanoic acid; 7-(methylsulfanyl)-2-oxoheptanoate; 7-(methylthio)-2-oxoheptanoate; 7-(methylthio)-2-oxoheptanoic acid

KEGG C17220; MetaCyc CPDQT-28

Formed in:
- 3-(4'-Methylthio)butylmalate => CO2 + H+ + 2-Oxo-7-methylthioheptanoic acid (rxn13977, EC 1.1.1.-)
- H+ + 3-carboxy-7-(methylsulfanyl)-2-oxoheptanoate => CO2 + 2-Oxo-7-methylthioheptanoic acid (rxn41309)
- NAD + 3-(4'-Methylthio)butylmalate <=> NADH + CO2 + 2-Oxo-7-methylthioheptanoic acid (rxn45298)
Consumed in:
- L-Amino acid + 2-Oxo-7-methylthioheptanoic acid <=> 2-Oxo acid + Trihomomethionine (rxn14175, EC 2.6.1.-)
- H2O + Acetyl-CoA + 2-Oxo-7-methylthioheptanoic acid <=> CoA + H+ + 2-(5'-Methylthio)pentylmalate (rxn14205, EC 2.3.3.-)
- 2-Oxo-7-methylthioheptanoic acid + Amino-Acids-20 <=> Trihomomethionine + 2-Oxo-carboxylates (rxn27070, EC 2.6.1.-)
- Acetyl-CoA + 2-Oxo-7-methylthioheptanoic acid => CoA + 2-(5'-Methylthio)pentylmalate (rxn31070)